Regulon: ArgR regulon
Organism: Pasteurella multocida subsp. multocida str. Pm70
Source: RegPrecise 3
Regulator type: Transcription factor
Regulation mode: repressor (activator)
Size: 10 genes in 6 operons
Method: comparative genomics reconstruction; positions are relative to the first gene's start codon
Biological process: Arginine biosynthesis
Effector: Arginine
Regulator family: ArgR
Regulator locus tag: PM0549
Regulog: ArgR - Pasteurellales

Regulated operons:
- artP-artI-artQ-artM. Site: TTTGCATAATTATGCAAT at -66 (score 5.3). Genes: artP (PM0123): Arginine ABC transporter, ATP-binding protein; artI (PM0124): Arginine ABC transporter, substrate-binding protein ArtI; artQ (PM0125): Arginine ABC transporter, permease protein 1; artM (PM0126): Arginine ABC transporter, permease protein 2.
- argE. Sites: AATGACTAATTATGCTAT at -1 (score 4.8); TATGCATAAATATTTAAA at 20 (score 5). Genes: argE (PM1117): Acetylornithine deacetylase (EC 3.5.1.16).
- argR-yfcH. Site: TTTGCATATTTATGCAAA at 13 (score 5.3). Genes: argR (PM0549): Arginine metabolism transcriptional regulator ArgR; yfcH (PM0548): Conserved hypothetical protein.
- argA. Sites: AATGAATATAAATTCAGT at -48 (score 5); AATGAATAAGTATTAAAG at -27 (score 4.2). Genes: argA (PM0828): N-acetylglutamate synthase (EC 2.3.1.1).
- argD. Sites: GATGAATATTTATTCATT at -84 (score 5.2); ATTGACTAAATATTTTTA at -63 (score 4.6). Genes: argD (PM0344): Acetylornithine aminotransferase (EC 2.6.1.11).
- carA. Sites: TTTGTATTTTTATGCAAT at -254 (score 4.8); GTTGTATAAATATTCATT at -233 (score 4.8); CTTGAATAATTACGTATT at -197 (score 4.2). Genes: carA (PM1502): Carbamoyl-phosphate synthase small chain (EC 6.3.5.5).
